Calmodulin N6-methyl-L-lysine
KEGG compound C03941

Properties:
- Formula: C8H15N3O2R2

Reactions:
- S-Adenosyl-L-methionine + Calmodulin L-lysine <=> S-Adenosyl-L-homocysteine + Calmodulin N6-methyl-L-lysine (R04062, EC 2.1.1.60)

Comment:
- Generic compound in reaction hierarchy

Cross-references:
- PubChem: 6665
